enzalutamide
Bos taurus, Comparative Toxicogenomics Database, MeSH C540278

Enzalutamide binds to protein:
- ALB (PMID 31538772)
